# PLAGL2
Organism: Homo sapiens
Identifier: Q9UPG8
Protein name: Zinc finger protein PLAGL2

Regulation collected from pathway and interaction resources:
- EP300 (Histone acetyltransferase p300) activates PLAGL2 [SIGNOR; PMID 16207715]
- HDAC7 (Histone deacetylase 7) inhibits PLAGL2 [SIGNOR; PMID 16207715]
- Signalling regulators without a cited paper, each activates PLAGL2: AURKC, KAT5 [Wang]
- AR (Androgen receptor) regulates transcription of PLAGL2 [HTRIdb; PMID 20610535]

Intercellular roles and location: intracellular